RUVBL2
Organism: Homo sapiens
Identifier: Q9Y230
Protein name: RuvB-like 2

Regulation collected from pathway and interaction resources:
MAP3K1 (Mitogen-activated protein kinase kinase kinase 1) acts on RUVBL2 [PhosphoPoint, SPIKE; PMID 14743216, 17145710]
MAP3K14 (Mitogen-activated protein kinase kinase kinase 14) acts on RUVBL2 [PhosphoPoint, SPIKE; PMID 14743216, 17145710]
MAP3K3 (Mitogen-activated protein kinase kinase kinase 3) acts on RUVBL2 [PhosphoPoint, SPIKE; PMID 14743216, 17145710]
MAP3K7 (Mitogen-activated protein kinase kinase kinase 7) activates RUVBL2 [PhosphoNetworks, PhosphoPoint, SPIKE, Wang; PMID 14743216, 17145710]
RIPK3 (Receptor-interacting serine/threonine-protein kinase 3) acts on RUVBL2 [PhosphoPoint, SPIKE; PMID 14743216, 17145710]
TBK1 (Serine/threonine-protein kinase TBK1) activates RUVBL2 [PhosphoPoint, SPIKE, Wang; PMID 14743216, 17145710]
ATM (Serine-protein kinase ATM) acts on RUVBL2 [SPIKE; PMID 17525332]
Signalling regulators without a cited paper, each activates RUVBL2: CAMKK1, CDK4, CLK2, DYRK2, DYRK4, FGFR2, FRK, MAP2K7, MAP4K2, MAPK8, MAPKAPK5, NPR2, PKN1, PRKCZ, PTK2B, RPS6KA2, RPS6KA4, STK17A, SYK, WEE1 [Wang]; PIM1, PRKACA, PTK6, STK16, TGFBR2, TNNI3K [PhosphoNetworks, Wang]
AR (Androgen receptor) regulates transcription of RUVBL2 [HTRIdb; PMID 20610535]
HIF1A (Hypoxia-inducible factor 1-alpha) regulates transcription of RUVBL2 [HTRIdb; PMID 19828020]
Binding partners, no direction known: ACTL6A [HINT, SPIKE; PMID 12963728, 16230350, 18026119, 33961781, 35271311, 17145710]; ACTR6 [HINT, SPIKE; PMID 16230350, 33961781, 35271311, 17145710]; ACTR8 [HINT, SPIKE; PMID 16230350, 33961781, 35271311, 17145710]; ATF2 [HPRD, SPIKE; PMID 11713276]; CTNNB1 [HINT, HPRD, InnateDB; PMID 11080158, 15829968]; DMAP1 [HINT, InnateDB, SPIKE; PMID 16230350, 33961781, 35271311, 14966270, 17145710]; DPCD [HINT, HPRD, HuRI, IntAct, SPIKE; PMID 17353931, 33961781, 35271311, 16189514, 25416956, 32296183]; EP400 [HINT, IntAct, SPIKE; PMID 16601686, 33961781, 35271311]; EPC1 [HINT, SPIKE; PMID 16230350, 27153538, 33961781, 35271311, 17145710]; EPC2 [HINT, SPIKE; PMID 16230350, 33961781, 35271311, 17145710]; EXOSC10 [HPRD, SPIKE; PMID 15231747, 17145710]; FDFT1 [HPRD, SPIKE; PMID 16169070]; ING3 [HINT, SPIKE; PMID 16230350, 26496610, 33961781, 35271311, 17145710]; INO80 [HINT, SPIKE; PMID 16230350, 29643506, 33961781, 35271311, 17145710]; INO80B [HINT, SPIKE; PMID 16230350, 29643506, 33961781, 17145710]; INO80E [HINT, SPIKE; PMID 16230350, 18922472, 21303910, 33961781, 17145710]; KAT5 [HINT, InnateDB, SPIKE; PMID 10966108, 16230350, 33961781, 35271311, 14966270, 11188926, 17145710]; LNX1 [HuRI, IntAct; PMID 25416956, 32296183]; MCRS1 [HINT, SPIKE; PMID 16230350, 33961781, 17145710]; MRGBP [HINT, SPIKE; PMID 12963728, 15647280, 16230350, 33961781, 17145710]; MYC [BioGRID, DIP, HINT; PMID 20509972, 12660246, 35271311]; NDRG1 [HPRD, SPIKE; PMID 17220478, 17145710]; NFKB1 [HINT, SPIKE; PMID 14743216, 15829968]; PLOD2 [HINT, SPIKE; PMID 17353931, 35271311, 17145710]; RPAP3 [BioGRID, HINT; PMID 19180575, 29662061, 33961781, 35271311]; RUVBL1 [BioGRID, HINT, HPRD, HuRI, InnateDB, IntAct, Lit-BM-17, SPIKE; PMID 10524211, 17157868, 25636407, 10966108, 11080158, 16014379, 16230350, 17353931, 17636026, 18087039, 18358808, 20371770, 21933716, 29323271, 29643506, 29662061, 30337683, 31049401, 32376767, 33205750, 33961781, 34233195, 34951455, 35271311, 38331872, 20211142, 25416956, 29892012, 32296183, 17643375, 17721549, 19433865, 20603076, 17145710]; RUVBL2 [DIP, HINT, InnateDB, IntAct, Lit-BM-17; PMID 22748767, 10966108, 11080158, 17353931, 21933716, 29323271, 29643506, 30337683, 31049401, 32376767, 33205750, 38331872, 21988832]; VPS72 [HINT, SPIKE; PMID 15647280, 16230350, 33961781, 35271311, 38331872, 17145710]; WDCP [HINT, IntAct, SPIKE; PMID 17353931, 33961781, 35271311, 17145710]; YEATS4 [HINT, SPIKE; PMID 16230350, 26496610, 33961781, 35271311, 17145710]
Binding partners, no direction known: YY1 [HINT, IntAct; PMID 18026119, 24990942, 33961781, 35271311]; ZNHIT1 [HINT, SPIKE; PMID 15647280, 16230350, 33961781, 35271311, 38331872, 17145710]

Intercellular roles and location: intracellular
NetPath pathways: Tumor necrosis factor (TNF) alpha